A human signalling or metabolic network element (an asterisk marks a variant)

Definition
MYCN* == MAX == (SP1+ZBTB17) => (NTRK1,NGFR)

Steps
(1) MYCN* forms a complex with MAX.
(2) MAX forms a complex with (SP1+ZBTB17).
(3) (SP1+ZBTB17) induces expression of (NTRK1,NGFR).

Variants
- 4613v1 (MYCN*)  MYCN amplification

Genes
- MYCN; MYCN proto-oncogene, bHLH transcription factor (GeneID 4613)
- MAX; MYC associated factor X (GeneID 4149)
- SP1; Sp1 transcription factor (GeneID 6667)
- ZBTB17; zinc finger and BTB domain containing 17 (GeneID 7709)
- NTRK1; neurotrophic receptor tyrosine kinase 1 (GeneID 4914)
- NGFR; nerve growth factor receptor (GeneID 4804)

The network described above: Amplified MYCN to transcriptional repression
KEGG network element N00132, Homo sapiens
Type: Variant

Network maps
- Transcription (cancer) (nt06240)

Diseases
- Neuroblastoma (H00043)

References
- Westermark UK et al. The MYCN oncogene and differentiation in neuroblastoma. Semin Cancer Biol 21:256-66 (2011) doi:10.1016/j.semcancer.2011.08.001
- Iraci N et al. A SP1/MIZ1/MYCN repression complex recruits HDAC1 at the TRKA and p75NTR promoters and affects neuroblastoma malignancy by inhibiting the cell response to NGF. Cancer Res 71:404-12 (2011) doi:10.1158/0008-5472.CAN-10-2627
